This figure illustrates the interactions between microbiome, gut and brain which modulate responses to visceral pain
Visceral Pain and Gastrointestinal Microbiome. Maciej Chichlowski, et al. J Neurogastroenterol Motil. 2015 Apr;21(2):172-181. PMC4398233, F1

This figure illustrates the interactions between microbiome, gut and brain which modulate responses to visceral pain. These interactions occur at the level of the gastrointestinal mucosa, and via local neural, endocrine or immune activity, as well as by the production of factors transported through the circulatory system, like bacterial metabolites or hormones. Endocrine Factors: in germ free mice, chemical changes were associated with an exaggerated hypothalamic pituitary stress response, eg, elevation of plasma adrenocorticotropic hormone and corticosterone. Immune Pathway: the intestinal microbiota secretes factors that alter the mucosal permeability and macrophage release of IL-10. Neural Pathway: while the visceral pain results from the activation of nociceptors in the abdominal viscera, the visceral nociceptive afferent fibers further project onto spinal nociceptive neurons located in the superficial laminae, the lateral neck of the dorsal horn and lamina X of spinal cord that convey information to supraspinal centers. Gut: the microbiota produces a large range of metabolites which include short chain fatty acids (SCFA) and a variety of neuroactive metabolites such as serotonin. It is hypothesized that hydrogen and hydrogen sulfide may be bacterial metabolites responsible for visceral hypersensitivity. For example, in mice, hydrogen sulfide directly triggers visceral nociceptive behavior through sensitization and activation of T-type channels in the primary afferents.

Text mining of the figure suggests these Homo sapiens genes: IL10
